3,7-dihydroxyandrostan-17-one
Rattus norvegicus, Comparative Toxicogenomics Database, MeSH C024688

Effects on cell and tissue processes:
- [Copper Sulfate affects regulation of metabolic process] which results in decreased abundance of 3,7-dihydroxyandrostan-17-one, in Feces (PMID 32027963)
